DDX5 and DDX17—multifaceted proteins in the regulation of tumorigenesis and tumor progression
DDX5 and DDX17—multifaceted proteins in the regulation of tumorigenesis and tumor progression. Kun Xu, et al. Front Oncol. 2022;12:943032. PMC9382309, F4

DDX5/DDX17 participate in the β-catenin signaling pathway to promote tumorigenesis and tumor progression. In the cytoplasm, DDX5/DDX17 dissociate β-catenin from the complex and transport it to the nucleus to promote the transcription of β-catenin target genes (c-Jun, c-Myc, cyclin D1, TCF4, AKT, etc.), which then participate in tumorigenesis and tumor progression.

Text mining of the figure suggests these Homo sapiens genes: APC, CTNNB1, DDX17, DDX5, TCF4, RELA
Text mining of the figure suggests these Mus musculus genes: Apc, Ctnnb1, Ddx17, Ddx5, Tcf4, di, Rela
